SOAT2 (Sterol O-acyltransferase 2, O75908, 1), Homo sapiens

Lipid metabolism enzyme curated in SwissLipids (SLP:000001262). Curated reactions: 4.

1. cholesterol + (9Z)-octadecenoyl-CoA => (9Z-octadecenoyl)-cholesterol + CoA (RHEA:41437)
2. (5Z,8Z,11Z,14Z,17Z)-eicosapentaenoyl-CoA + cholesterol => CoA + cholesteryl (5Z,8Z,11Z,14Z,17Z-eicosapentaenoate) (RHEA:46613)
3. (9Z,12Z,15Z)-octadecatrienoyl-CoA + cholesterol => CoA + cholesteryl (9Z,12Z,15Z-octadecatrienoate) (RHEA:46621)
4. (5Z,8Z,11Z,14Z)-eicosatetraenoyl-CoA + cholesterol => (5Z,8Z,11Z,14Z-eicosatetraenoyl)-cholesterol + CoA (RHEA:42817)